Text mining of the figure suggests these Homo sapiens genes: KRAS, MYC, MED12, NTRK1, ILF3, WDR12, ZNF207, DLD, ACP1, POLR2B

Caption: Case study and pathway analysis of GRN subnetworks involved in the interaction with three cancer proteins: KRAS, Myc, NTRK1. Solid lines indicate model-inferred edges (black: one-hop edge; grey: 2- or 3-hop edge); dotted lines indicate literature-proven pathways
Paper: GPO-VAE: modeling explainable gene perturbation responses utilizing GRN-aligned parameter optimization. Seungheun Baek, et al. Bioinformatics. 2025 Jul;41(Suppl 1). PMC12261430, F4
Pathway figure: Case study and pathway analysis of GRN subnetworks involved in the interaction with three cancer proteins: KRAS, Myc, NTRK1
